Zur regulon
Jonesia denitrificans DSM 20603, RegPrecise 3

Biological process: Zinc homeostasis
Effector: Zinc ion, (Zn2+)
Regulator family: FUR
Regulator locus tag: Jden_1536
Regulog: Zur - Micrococcineae
Regulator type: Transcription factor
Regulation mode: repressor
Size: 5 genes in 2 operons
Method: comparative genomics reconstruction; positions are relative to the first gene's start codon

Regulated operons:
- znuA-znuC-znuB-zur. Site: TATTGATAATGGATCTCATGA at -8 (score 5.5). Genes: znuA (Jden_1533): Zinc ABC transporter, periplasmic-binding protein ZnuA; znuC (Jden_1534): Zinc ABC transporter, ATP-binding protein ZnuC; znuB (Jden_1535): Zinc ABC transporter, inner membrane permease protein ZnuB; zur (Jden_1536): Zinc homeostasis transcriptional regulator Zur, Fur family.
- AAur_1965. Site: TATTGATAATCGTTCCCAGTA at -30 (score 5.5). Genes: AAur_1965 (Jden_1380): WD40/YVTN repeat-like-containing domain.
